Formation of genomic rearrangements mediated by genomic covariates
Decoding genomic rearrangements for cancer driver discovery. Enyoung Seo, et al. Mol Cells. 2025 Nov;48(11). PMC12506512, F2

Mechanisms of formation of genomic rearrangements mediated by genomic covariates. (A) Rearrangements associated with repeat elements. LINE-1 elements transpose through a copy-and-paste mechanism using their own reverse transcriptase and endonuclease, whereas SINEs such as Alu elements hijack these functions from the LINE-1 open-reading frame 2 (ORF2) protein. Structural rearrangements are promoted by sequence homology between repetitive elements, such as Alu elements or LTRs, which facilitate NAHR. (B) Rearrangements associated with GC content. High GC regions form stable secondary structures such as G-quadruplexes that stall replication forks, leading to DSBs and NAHR-, NHEJ-, and MMEJ-mediated rearrangements. (C) Rearrangements associated with replication timing and chromatin status. Late-replicating regions, often enriched in heterochromatin, exhibit restricted accessibility to DNA repair machinery with increased reliance on error-prone NHEJ and MMEJ pathways. (D) Rearrangements associated with CFSs. Under replication stress, transcription at CFSs can interfere with ongoing DNA replication to cause replication-transcription collisions. These collisions stall replication forks and could trigger fork collapse, generating DSBs that are often repaired by error-prone NHEJ or MMEJ, thereby promoting rearrangement formation. Arrow boxes labeled “RE” in the NAHR-mediated rearrangement represent repeat elements. “MH” in the MMEJ pathway denotes microhomology. MH located in different regions is distinguished by box colors, and an example MH sequence (ATT/TAA) is used to illustrate the mechanism of MMEJ-mediated rearrangement. Orange lines indicate inserted sequences. The gray dotted line indicates a homologous recombination in NAHR, end-joining in NHEJ, and end-joining through annealing of complementary MH sequences in MMEJ. For interchromosomal rearrangements, the 2 chromosomes are represented with different line colors. CFS, common fragile sites; GC, guanine-cytosine; MMEJ, microhomology-mediated end-joining; NHEJ, nonhomologous end-joining
